# RSPH1
Organism: Homo sapiens
Identifier: Q8WYR4
Protein name: Radial spoke head 1 homolog

Regulation collected from pathway and interaction resources:
1. MNT (Max-binding protein MNT) induces transcription of RSPH1 [ExTRI, NTNU.Curated; PMID 12614847]
2. RARB (Retinoic acid receptor beta) induces transcription of RSPH1 [ExTRI, NTNU.Curated; PMID 12614847]
3. Binding partners, no direction known: MORN3 [HuRI, IntAct; PMID 25416956, 31515488, 32296183]

Intercellular roles and location: intracellular